Pathway figure: Factor H-related protein 1 (FHR-1) is associated with atherosclerotic cardiovascular disease
Paper: Factor H-related protein 1 (FHR-1) is associated with atherosclerotic cardiovascular disease. Sarah Irmscher, et al. Sci Rep. 2021;11:22511. PMC8602345, F6

Caption: Model of FHR-1-induced inflammation. Extracellular vesicles that transport FHR-1 (EVFHR1) bind to oxLDL in necrotic cores of atherosclerotic plaques and activate neutrophils and monocytes. These monocytes and neutrophils release inflammatory cytokines, which attract more immune cells. FHR-1 also induces monocytes to express tissue factor on their surfaces, which can trigger the coagulation pathway and thrombosis, the ultimate complication of atherosclerosis.
